Data on one enzyme class from the literature (BRENDA)
Reaction: orsellinate = orcinol + CO2
Substrates and products in Clonostachys rosea: 2,4-Dihydroxy-5,6-dimethylbenzoic acid -> ? [Petterson 1965]; 2,4-Dihydroxy-6-methylbenzoate -> 1,3-Dihydroxy-5-methylbenzene + CO2 (i.e. orsellinic acid, , ir) [Petterson 1965]
Metals and ions in Clonostachys rosea: no requirement [Petterson 1965]
Activators (+) in Clonostachys rosea: NaN3 (0.01 M, activates) [Petterson 1965]
Inhibitors (-) in Clonostachys rosea: 2,3-Dihydroxybenzoate [Petterson 1965]; 2,4-Dihydroxybenzoate [Petterson 1965]; 2,5-Dihydroxybenzoate [Petterson 1965]; 2-Hydroxy-6-methylbenzoate [Petterson 1965]; 2-Hydroxybenzoate [Petterson 1965]; Ag+ [Petterson 1965]; Fe2+ [Petterson 1965]; Hg2+ [Petterson 1965]; Salicylic acid derivatives [Petterson 1965]
KM in Clonostachys rosea: 0.26 mM for 2,4-dihydroxy-6-methylbenzoate [Petterson 1965]
Specific activity in Clonostachys rosea: 196.8 µmol/min/mg [Petterson 1965]
pH optimum in Clonostachys rosea: 6 [Petterson 1965]
pH range in Clonostachys rosea: 3.5-9 [Petterson 1965]
pH stability in Clonostachys rosea: 3 (complete loss of activity after 30 min) [Petterson 1965]
Thermal stability in Clonostachys rosea: 22 °C (2 weeks, stable) [Petterson 1965]; 55 °C (no loss of activity after 10 min, up to 55°C) [Petterson 1965]; 65 °C (rapidly inactivated above) [Petterson 1965]
Stability in Clonostachys rosea: no loss of activity after dialysis [Petterson 1965]
Storage in Clonostachys rosea: -15°C, little loss of activity after several months [Petterson 1965]
Reaction and mechanism in Lasallia pustulata: orsellinate = orcinol + CO2 (mechanism) [Mosbach 1971]
Substrates and products in Lasallia pustulata: 2,4-Dihydroxy-6-ethyl benzoic acid -> Orcinol monoethylether [Mosbach 1971]; 2,4-Dihydroxy-6-methylbenzoate -> 1,3-Dihydroxy-5-methylbenzene + CO2 [Mosbach 1971]; 3-Chloro-2,4-dihydroxy-6-methylbenzoate -> ? [Mosbach 1971]; 4-methoxy-2-hydroxy-6-methyl benzoic acid -> homoorcinol + CO2 [Mosbach 1971]; 5-Chloro-2,4-dihydroxy-6-methylbenzoate -> ? [Mosbach 1971]
Inhibitors (-) in Lasallia pustulata: 2,4-Dihydroxybenzoate [Mosbach 1971]
KM in Lasallia pustulata: 0.211 mM for 2,4-dihydroxy-6-methylbenzoate [Mosbach 1971]
Specific activity in Lasallia pustulata: 14.1 µmol/min/mg [Mosbach 1971]
Subunits in Lasallia pustulata: monomer (1 * 72000, SDS-PAGE) [Mosbach 1971]
Molecular weight in Lasallia pustulata: 72000 Da (1 * 72000, SDS-PAGE) [Mosbach 1971]; 90000 Da (gel filtration) [Mosbach 1971]
pH range in Lasallia pustulata: 7.5 (activity decreases above pH 7.5) [Mosbach 1971]
pH stability in Lasallia pustulata: 7.5 (remains stable at) [Mosbach 1971]
Thermal stability in Lasallia pustulata: 25 °C (inactivated after several h) [Mosbach 1971]
Storage in Lasallia pustulata: no loss of activity when stored frozen for several months [Mosbach 1971]

Enzyme: EC 4.1.1.58: orsellinate decarboxylase.
Class: Lyases > Carbon-carbon lyases > Carboxy-lyases
Synonyms: Decarboxylase, orsellinate
Protein in Clonostachys rosea: studied in [Petterson 1965]
Protein in Lasallia pustulata: studied in [Mosbach 1971]

References:
[Mosbach 1971] Mosbach, K.; Schultz, J. Studies on lichen enzymes: Purification and properties of orsellinate decarboxylase obtained from Lasallia pustulata (1971), Eur. J. Biochem., 22, 485-488.
[Petterson 1965] Petterson, G. An orsellinic acid decarboxylase isolated from Gliocladium roseum (1965), Acta Chem. Scand., 19, 2013-2021.